Ortholog: extracellular sulfatase Sulf
KEGG ortholog K14607
Symbol: SULF
EC: 3.1.6.-

## Functional classification
* KEGG Orthology (KO) > Not Included in Pathway or Brite > Unclassified: metabolism > Enzymes with EC numbers

## Genes in model organisms
* Homo sapiens (human): SULF1, SULF2
* Mus musculus (house mouse): Sulf1, Sulf2
* Drosophila melanogaster (fruit fly): Sulf1
* Caenorhabditis elegans (nematode): sul-1
* Rattus norvegicus (rat): Sulf1, Sulf2
* Danio rerio (zebrafish): sulf2b, sulf1, sulf2a

## References
* Morimoto-Tomita M et al. Cloning and characterization of two extracellular heparin-degrading endosulfatases in mice and humans. J Biol Chem 277:49175-85 (2002) doi:10.1074/jbc.M205131200
